Reaction: Maltohexaose + Glucose 1-phosphate <-> Phosphate + Maltoheptaose (SABIO-RK)

Oryctolagus cuniculus: phosphorylase (EC 2.4.1.1).
  Glucose 1-phosphate + Maltohexaose => Phosphate + Maltoheptaose; pH 6.8, 30 °C; Km(Glucose 1-phosphate) 0.0071 M, concentration(Glucose 1-phosphate) 0.00142 to 0.0355 M, concentration(unknown compound) 0.01 mg/ml, Vmax 0.0006783 M s^-1 g^-1
  Maltohexaose + Glucose 1-phosphate => Maltoheptaose + Phosphate; pH 6.8, 30 °C; Vmax 0.002175 M s^-1 g^-1, Km(Maltohexaose) 0.0793 M, concentration(Maltohexaose) 0.01586 to 0.3965 M, concentration(unknown compound) 0.01 mg/ml